NOD1 homodimer complex (Nucleotide-binding oligomerization domain-containing protein 1, NOD1, UniProt Q9Y239)

Organism: Homo sapiens

Function
Enhances caspase-9-mediated apoptosis. Induces NF-kappa-B activity via RIPK2 and IKK-gamma. Confers responsiveness to intracellular bacterial lipopolysaccharides (LPS). Forms an intracellular sensing system along with ARHGEF2 for the detection of microbial effectors during cell invasion by pathogens. Required for RHOA and RIPK2 dependent NF-kappa-B signaling pathway activation upon S.flexneri cell invasion. Involved not only in sensing peptidoglycan (PGN)-derived muropeptides but also in the activation of NF-kappa-B by Shigella effector proteins IpgB2 and OspB. Recruits NLRP10 to the cell membrane following bacterial infection.